FOXO1-RARA complex
Homo sapiens, CORUM

FOXO1 interacts with RARA in a ligand-dependent manner.

Synonyms: FKHR-RARA complex
Functions: nucleus; positive regulation of DNA-templated transcription; cellular response to retinoic acid
Drugs: Using luciferase reporter gene experiments in COS-1 cells, it was shown that tretinoin (all-trans retinoic acid; atRA) increases the activity of the FOXO1-RARA complex (PMID: 11353774).
Cell line: in vitro; COS-1 cells
Purification: gst pull down
Reference: PMID 11353774

Subunits (2):
- FOXO1 (forkhead box O1): Forkhead box protein O1
- RARA (retinoic acid receptor alpha): Retinoic acid receptor alpha
